MNXR182480: RXNQT-4195.c

Reaction: docosan-1-ol = docosane
Not balanced or not checked.

The same reaction in each source database:
- ModelSEED rxn37832 (RXNQT-4195.c): docosane = 1-docosanol
